Calcimycin (part 2 of 3)
Homo sapiens, Comparative Toxicogenomics Database, MeSH D000001

- fraxetin inhibits the reaction [[Tetradecanoylphorbol Acetate co-treated with Calcimycin] results in increased expression of IL6 mRNA] (PMID 30496664)
- galangin inhibits the reaction [[Tetradecanoylphorbol Acetate co-treated with Calcimycin] results in increased expression of IL6 mRNA] (PMID 23535185)
- geraniol inhibits the reaction [[Tetradecanoylphorbol Acetate co-treated with Calcimycin] results in increased expression of and results in increased secretion of IL6 protein] (PMID 30254419)
- geraniol inhibits the reaction [[Tetradecanoylphorbol Acetate co-treated with Calcimycin] results in increased expression of IL6 mRNA] (PMID 30254419)
- isopraeroside IV inhibits the reaction [[Tetradecanoylphorbol Acetate co-treated with Calcimycin] results in increased expression of IL6 mRNA] (PMID 30496664)
- levistolide A inhibits the reaction [[Tetradecanoylphorbol Acetate co-treated with Calcimycin] results in increased expression of IL6 mRNA] (PMID 30496664)
- myricetin inhibits the reaction [[Tetradecanoylphorbol Acetate co-treated with Calcimycin] results in increased secretion of IL6 protein] (PMID 18958421)
- naringin inhibits the reaction [[Tetradecanoylphorbol Acetate co-treated with Calcimycin] results in increased expression of IL6 mRNA] (PMID 24131540)
- naringin inhibits the reaction [[Tetradecanoylphorbol Acetate co-treated with Calcimycin] results in increased expression of IL6 protein] (PMID 24131540)
- Plant Extracts inhibits the reaction [[Tetradecanoylphorbol Acetate co-treated with Calcimycin] results in increased expression of IL6 mRNA] (PMID 19118619, 19665545)
- Plant Extracts inhibits the reaction [[Tetradecanoylphorbol Acetate co-treated with Calcimycin] results in increased secretion of IL6 protein] (PMID 19118619, 19665545)
- Plant Preparations inhibits the reaction [[Tetradecanoylphorbol Acetate co-treated with Calcimycin] results in increased expression of IL6 mRNA] (PMID 24131540)
- Plant Preparations inhibits the reaction [[Tetradecanoylphorbol Acetate co-treated with Calcimycin] results in increased expression of IL6 protein] (PMID 24131540)
- pyrazolanthrone inhibits the reaction [[Tetradecanoylphorbol Acetate co-treated with Calcimycin] results in increased expression of IL6 mRNA] (PMID 23535185)
- pyrrolidine dithiocarbamic acid inhibits the reaction [[Tetradecanoylphorbol Acetate co-treated with Calcimycin] results in increased expression of IL6 mRNA] (PMID 23535185)
- Quercetin inhibits the reaction [[Tetradecanoylphorbol Acetate co-treated with Calcimycin] results in increased expression of IL6 mRNA] (PMID 17588137, 18958421)
- Quercetin inhibits the reaction [[Tetradecanoylphorbol Acetate co-treated with Calcimycin] results in increased secretion of IL6 protein] (PMID 17588137, 18958421)
- Resveratrol inhibits the reaction [[Tetradecanoylphorbol Acetate co-treated with Calcimycin] results in increased expression of and results in increased secretion of IL6 protein] (PMID 19416633)
- Resveratrol inhibits the reaction [[Tetradecanoylphorbol Acetate co-treated with Calcimycin] results in increased expression of IL6 mRNA] (PMID 19416633)
- Rutin inhibits the reaction [[Tetradecanoylphorbol Acetate co-treated with Calcimycin] results in increased expression of IL6 mRNA] (PMID 18958421)
- Rutin inhibits the reaction [[Tetradecanoylphorbol Acetate co-treated with Calcimycin] results in increased secretion of IL6 protein] (PMID 18958421)
- SB 203580 inhibits the reaction [[Tetradecanoylphorbol Acetate co-treated with Calcimycin] results in increased expression of IL6 mRNA] (PMID 23535185)
- [Tetradecanoylphorbol Acetate co-treated with Calcimycin] inhibits the reaction [semaglutide inhibits the reaction [Lipopolysaccharides results in increased secretion of IL6 protein]] (PMID 36075570)
- [Tetradecanoylphorbol Acetate co-treated with Calcimycin] results in increased expression of and results in increased secretion of IL6 protein (PMID 19416633, 30254419)
- [Tetradecanoylphorbol Acetate co-treated with Calcimycin] results in increased expression of IL6 mRNA (PMID 17588137, 18958421, 19118619)
- [Tetradecanoylphorbol Acetate co-treated with Calcimycin] results in increased expression of IL6 protein (PMID 24131540)
- [Tetradecanoylphorbol Acetate co-treated with Calcimycin] results in increased secretion of IL6 protein (PMID 17588137, 18958421, 19118619)
- fulvic acid inhibits the reaction [[Tetradecanoylphorbol Acetate co-treated with Calcimycin] results in increased expression of INHBC mRNA] (PMID 21331654)
- [Tetradecanoylphorbol Acetate co-treated with Calcimycin] results in increased expression of INHBC mRNA (PMID 21331654)
- fulvic acid inhibits the reaction [[Tetradecanoylphorbol Acetate co-treated with Calcimycin] results in increased expression of IRF8 mRNA] (PMID 21331654)
- [Tetradecanoylphorbol Acetate co-treated with Calcimycin] results in increased expression of IRF8 mRNA (PMID 21331654)
- fulvic acid inhibits the reaction [[Tetradecanoylphorbol Acetate co-treated with Calcimycin] results in increased expression of ITGA2 mRNA] (PMID 21331654)
- [Tetradecanoylphorbol Acetate co-treated with Calcimycin] results in increased expression of ITGA2 mRNA (PMID 21331654)
- Dexamethasone analog inhibits the reaction [Calcimycin results in increased expression of ITGAM protein] (PMID 18776917)
- fulvic acid inhibits the reaction [[Tetradecanoylphorbol Acetate co-treated with Calcimycin] results in increased expression of ITGAM mRNA] (PMID 21331654)
- Resveratrol analog inhibits the reaction [Calcimycin results in increased expression of ITGAM protein] (PMID 18776917)
- [Tetradecanoylphorbol Acetate co-treated with Calcimycin] results in increased expression of ITGAM mRNA (PMID 21331654)
- 2-(2-amino-3-methoxyphenyl)-4H-1-benzopyran-4-one inhibits the reaction [[Tetradecanoylphorbol Acetate co-treated with Calcimycin] results in increased phosphorylation of MAPK1 protein] (PMID 19416633)
- Calcimycin results in increased phosphorylation of and results in increased activity of MAPK1 protein (PMID 18776917)
- Resveratrol analog inhibits the reaction [Calcimycin results in increased phosphorylation of and results in increased activity of MAPK1 protein] (PMID 18776917)
- Resveratrol inhibits the reaction [[Tetradecanoylphorbol Acetate co-treated with Calcimycin] results in increased phosphorylation of MAPK1 protein] (PMID 19416633)
- [Tetradecanoylphorbol Acetate co-treated with Calcimycin] results in increased phosphorylation of MAPK1 protein (PMID 19416633)
- 2-(2-amino-3-methoxyphenyl)-4H-1-benzopyran-4-one inhibits the reaction [[Tetradecanoylphorbol Acetate co-treated with Calcimycin] results in increased phosphorylation of MAPK3 protein] (PMID 19416633)
- Calcimycin results in increased phosphorylation of and results in increased activity of MAPK3 protein (PMID 18776917)
- Resveratrol analog inhibits the reaction [Calcimycin results in increased phosphorylation of and results in increased activity of MAPK3 protein] (PMID 18776917)
- Resveratrol inhibits the reaction [[Tetradecanoylphorbol Acetate co-treated with Calcimycin] results in increased phosphorylation of MAPK3 protein] (PMID 19416633)
- [Tetradecanoylphorbol Acetate co-treated with Calcimycin] results in increased phosphorylation of MAPK3 protein (PMID 19416633)
- fulvic acid inhibits the reaction [[Tetradecanoylphorbol Acetate co-treated with Calcimycin] results in increased expression of MAPK8 mRNA] (PMID 21331654)
- [Tetradecanoylphorbol Acetate co-treated with Calcimycin] results in increased expression of MAPK8 mRNA (PMID 21331654)
- Carvedilol inhibits the reaction [Calcimycin results in increased secretion of MPO protein] (PMID 18987595)
- fulvic acid inhibits the reaction [[Tetradecanoylphorbol Acetate co-treated with Calcimycin] results in increased expression of MS4A2 mRNA] (PMID 21331654)
- [Tetradecanoylphorbol Acetate co-treated with Calcimycin] results in increased expression of MS4A2 mRNA (PMID 21331654)
- Calcimycin promotes the reaction [[Hydrogen Peroxide co-treated with Vanadates] results in increased expression of MSR1 mRNA alternative form] (PMID 10837497)
- NFATC1 protein promotes the reaction [[Tetradecanoylphorbol Acetate co-treated with Calcimycin] results in increased expression of TNFSF10 protein] (PMID 21603612)
- [Tetradecanoylphorbol Acetate co-treated with Calcimycin] affects the localization of NFATC1 protein (PMID 24244623)
- [Tetradecanoylphorbol Acetate co-treated with Calcimycin] inhibits the reaction [Cyclosporine results in decreased expression of NFATC1 protein] (PMID 24244623)
- [Tetradecanoylphorbol Acetate co-treated with Calcimycin] results in increased expression of NFATC1 protein (PMID 24244623)
- Cyclosporine inhibits the reaction [Calcimycin results in increased activity of NFATC2 protein] (PMID 12789233)
- fisetin inhibits the reaction [Calcimycin results in increased activity of NFATC2 protein] (PMID 12789233)
- NFATC2 protein promotes the reaction [[Tetradecanoylphorbol Acetate co-treated with Calcimycin] results in increased expression of TNFSF10 protein] (PMID 21603612)
- Oils, Volatile inhibits the reaction [[Tetradecanoylphorbol Acetate co-treated with Calcimycin] results in decreased phosphorylation of NFATC2 protein] (PMID 23941771)
- Plant Oils inhibits the reaction [[Tetradecanoylphorbol Acetate co-treated with Calcimycin] results in decreased phosphorylation of NFATC2 protein] (PMID 23941771)
- [Tetradecanoylphorbol Acetate co-treated with Calcimycin] results in decreased phosphorylation of NFATC2 protein (PMID 23941771)
- NFATC3 protein promotes the reaction [[Tetradecanoylphorbol Acetate co-treated with Calcimycin] results in increased expression of TNFSF10 protein] (PMID 21603612)
- NFATC4 protein promotes the reaction [[Tetradecanoylphorbol Acetate co-treated with Calcimycin] results in increased expression of TNFSF10 protein] (PMID 21603612)
- [Calcimycin co-treated with Tetradecanoylphorbol Acetate] results in increased degradation of NFKBIA protein (PMID 21515303)
- chrysin inhibits the reaction [[Calcimycin co-treated with Tetradecanoylphorbol Acetate] results in increased degradation of NFKBIA protein] (PMID 21515303)
- galangin inhibits the reaction [[Tetradecanoylphorbol Acetate co-treated with Calcimycin] results in increased degradation of NFKBIA protein] (PMID 23535185)
- Oils, Volatile inhibits the reaction [[Tetradecanoylphorbol Acetate co-treated with Calcimycin] results in increased degradation of NFKBIA protein] (PMID 23941771)
- Plant Extracts inhibits the reaction [[Tetradecanoylphorbol Acetate co-treated with Calcimycin] results in increased degradation of NFKBIA protein] (PMID 19665545)
- Plant Oils inhibits the reaction [[Tetradecanoylphorbol Acetate co-treated with Calcimycin] results in increased degradation of NFKBIA protein] (PMID 23941771)
- Quercetin inhibits the reaction [[Tetradecanoylphorbol Acetate co-treated with Calcimycin] results in increased degradation of NFKBIA protein] (PMID 17588137)
- Resveratrol inhibits the reaction [[Tetradecanoylphorbol Acetate co-treated with Calcimycin] results in increased degradation of NFKBIA protein] (PMID 19416633)
- [Tetradecanoylphorbol Acetate co-treated with Calcimycin] inhibits the reaction [semaglutide inhibits the reaction [Lipopolysaccharides results in increased phosphorylation of NFKBIA protein]] (PMID 36075570)
- [Tetradecanoylphorbol Acetate co-treated with Calcimycin] results in increased degradation of NFKBIA protein (PMID 17588137, 19416633, 19665545)
- [Tetradecanoylphorbol Acetate co-treated with Calcimycin] inhibits the reaction [Cyclosporine results in increased expression of NGF protein] (PMID 24244623)
- [Tetradecanoylphorbol Acetate co-treated with Calcimycin] results in decreased expression of NGF protein (PMID 24244623)
- Calcimycin inhibits the reaction [Glycochenodeoxycholic Acid results in decreased expression of NOS3 mRNA] (PMID 19837105, 20020783)
- Calcimycin inhibits the reaction [Dimethyl Sulfoxide results in increased expression of PADI4 protein] (PMID 29425503)
- Oils, Volatile inhibits the reaction [[Tetradecanoylphorbol Acetate co-treated with Calcimycin] results in increased phosphorylation of PRKCD protein] (PMID 23941771)
- Plant Oils inhibits the reaction [[Tetradecanoylphorbol Acetate co-treated with Calcimycin] results in increased phosphorylation of PRKCD protein] (PMID 23941771)
- [Tetradecanoylphorbol Acetate co-treated with Calcimycin] results in increased phosphorylation of PRKCD protein (PMID 23941771)
- Calcimycin promotes the reaction [[Hydrogen Peroxide co-treated with Vanadates] results in increased expression of PTGS2 mRNA alternative form] (PMID 10837497)
- Resveratrol inhibits the reaction [[Tetradecanoylphorbol Acetate co-treated with Calcimycin] results in increased expression of PTGS2 mRNA] (PMID 19416633)
- Resveratrol inhibits the reaction [[Tetradecanoylphorbol Acetate co-treated with Calcimycin] results in increased expression of PTGS2 protein] (PMID 19416633)
- [Tetradecanoylphorbol Acetate co-treated with Calcimycin] results in increased expression of PTGS2 mRNA (PMID 19416633)
- [Tetradecanoylphorbol Acetate co-treated with Calcimycin] results in increased expression of PTGS2 protein (PMID 19416633)
- PTPRC protein affects the susceptibility to Calcimycin (PMID 25410152)
- [Calcimycin co-treated with Tetradecanoylphorbol Acetate] affects the localization of RELA protein (PMID 21515303)
- chrysin inhibits the reaction [[Calcimycin co-treated with Tetradecanoylphorbol Acetate] affects the localization of RELA protein] (PMID 21515303)
- fisetin inhibits the reaction [[Tetradecanoylphorbol Acetate co-treated with Calcimycin] affects the localization of and results in increased activity of RELA protein] (PMID 18958421)
- galangin inhibits the reaction [[Tetradecanoylphorbol Acetate co-treated with Calcimycin] affects the localization of RELA protein] (PMID 23535185)
- myricetin inhibits the reaction [[Tetradecanoylphorbol Acetate co-treated with Calcimycin] affects the localization of and results in increased activity of RELA protein] (PMID 18958421)
- Plant Extracts inhibits the reaction [[Tetradecanoylphorbol Acetate co-treated with Calcimycin] affects the localization of RELA protein] (PMID 19665545)
- Quercetin inhibits the reaction [[Tetradecanoylphorbol Acetate co-treated with Calcimycin] affects the localization of and results in increased activity of RELA protein] (PMID 18958421)
- Quercetin inhibits the reaction [[Tetradecanoylphorbol Acetate co-treated with Calcimycin] affects the localization of RELA protein] (PMID 17588137)
- RELA gene mutant form results in increased susceptibility to Calcimycin (PMID 11360202)
- Resveratrol inhibits the reaction [[Tetradecanoylphorbol Acetate co-treated with Calcimycin] affects the localization of RELA protein] (PMID 19416633)
- [Tetradecanoylphorbol Acetate co-treated with Calcimycin] affects the localization of and results in increased activity of RELA protein (PMID 18958421)
- [Tetradecanoylphorbol Acetate co-treated with Calcimycin] affects the localization of RELA protein (PMID 17588137, 19416633, 19665545)
- [Tetradecanoylphorbol Acetate co-treated with Calcimycin] inhibits the reaction [semaglutide inhibits the reaction [Lipopolysaccharides results in increased phosphorylation of RELA protein]] (PMID 36075570)
- fulvic acid inhibits the reaction [[Tetradecanoylphorbol Acetate co-treated with Calcimycin] results in increased expression of SELL mRNA] (PMID 21331654)
- Resveratrol analog inhibits the reaction [Calcimycin results in decreased expression of SELL protein] (PMID 18776917)
- [Tetradecanoylphorbol Acetate co-treated with Calcimycin] results in increased expression of SELL mRNA (PMID 21331654)
- [Tetradecanoylphorbol Acetate co-treated with Calcimycin] affects the localization of SP1 protein (PMID 24244623)
- 3,3',4,5'-tetrahydroxystilbene inhibits the reaction [[Tetradecanoylphorbol Acetate co-treated with Calcimycin] results in increased expression of TNF mRNA] (PMID 23426871)
- 3,3',4,5'-tetrahydroxystilbene inhibits the reaction [[Tetradecanoylphorbol Acetate co-treated with Calcimycin] results in increased secretion of TNF protein] (PMID 23426871)
- [Calcimycin co-treated with Tetradecanoylphorbol Acetate] results in increased expression of TNF mRNA (PMID 21515303)
- [Calcimycin co-treated with Tetradecanoylphorbol Acetate] results in increased secretion of TNF protein (PMID 21515303)
- Calcimycin results in increased expression of and results in increased secretion of TNF protein (PMID 19416633)
- chrysin inhibits the reaction [[Calcimycin co-treated with Tetradecanoylphorbol Acetate] results in increased expression of TNF mRNA] (PMID 21515303)
- chrysin inhibits the reaction [[Calcimycin co-treated with Tetradecanoylphorbol Acetate] results in increased secretion of TNF protein] (PMID 21515303)
- Cyclosporine inhibits the reaction [[Tetradecanoylphorbol Acetate co-treated with Calcimycin] results in increased expression of TNF protein] (PMID 1371491)
- Dexamethasone inhibits the reaction [[Tetradecanoylphorbol Acetate co-treated with Calcimycin] results in increased expression of TNF protein] (PMID 24131540)
- Doxycycline inhibits the reaction [[Tetradecanoylphorbol Acetate co-treated with Calcimycin] results in increased secretion of TNF protein] (PMID 16134060)
- fisetin inhibits the reaction [[Tetradecanoylphorbol Acetate co-treated with Calcimycin] results in increased expression of TNF mRNA] (PMID 18958421)
- fisetin inhibits the reaction [[Tetradecanoylphorbol Acetate co-treated with Calcimycin] results in increased secretion of TNF protein] (PMID 18958421)
- fraxetin inhibits the reaction [[Tetradecanoylphorbol Acetate co-treated with Calcimycin] results in increased expression of TNF mRNA] (PMID 30496664)
- galangin inhibits the reaction [[Tetradecanoylphorbol Acetate co-treated with Calcimycin] results in increased expression of TNF mRNA] (PMID 23535185)
- geraniol inhibits the reaction [[Tetradecanoylphorbol Acetate co-treated with Calcimycin] results in increased expression of and results in increased secretion of TNF protein] (PMID 30254419)
- geraniol inhibits the reaction [[Tetradecanoylphorbol Acetate co-treated with Calcimycin] results in increased expression of TNF mRNA] (PMID 30254419)
- hispidulin inhibits the reaction [[Tetradecanoylphorbol Acetate co-treated with Calcimycin] results in increased expression of TNF mRNA] (PMID 31195760)
- isopraeroside IV inhibits the reaction [[Tetradecanoylphorbol Acetate co-treated with Calcimycin] results in increased expression of TNF mRNA] (PMID 30496664)
- myricetin inhibits the reaction [[Tetradecanoylphorbol Acetate co-treated with Calcimycin] results in increased secretion of TNF protein] (PMID 18958421)
- naringin inhibits the reaction [[Tetradecanoylphorbol Acetate co-treated with Calcimycin] results in increased expression of TNF mRNA] (PMID 24131540)
- naringin inhibits the reaction [[Tetradecanoylphorbol Acetate co-treated with Calcimycin] results in increased expression of TNF protein] (PMID 24131540)
- Plant Extracts inhibits the reaction [[Tetradecanoylphorbol Acetate co-treated with Calcimycin] results in increased expression of TNF mRNA] (PMID 19118619, 19665545)
- Plant Extracts inhibits the reaction [[Tetradecanoylphorbol Acetate co-treated with Calcimycin] results in increased secretion of and results in increased expression of TNF protein] (PMID 19118619)
- Plant Extracts inhibits the reaction [[Tetradecanoylphorbol Acetate co-treated with Calcimycin] results in increased secretion of TNF protein] (PMID 19665545)
- Plant Preparations inhibits the reaction [[Tetradecanoylphorbol Acetate co-treated with Calcimycin] results in increased expression of TNF mRNA] (PMID 24131540)
- Plant Preparations inhibits the reaction [[Tetradecanoylphorbol Acetate co-treated with Calcimycin] results in increased expression of TNF protein] (PMID 24131540)
- prolinedithiocarbamate inhibits the reaction [[Calcimycin co-treated with Tetradecanoylphorbol Acetate] results in increased secretion of TNF protein] (PMID 21515303)
- pyrazolanthrone inhibits the reaction [[Tetradecanoylphorbol Acetate co-treated with Calcimycin] results in increased expression of TNF mRNA] (PMID 23535185)
- pyrrolidine dithiocarbamic acid inhibits the reaction [[Tetradecanoylphorbol Acetate co-treated with Calcimycin] results in increased expression of TNF mRNA] (PMID 23535185)
- Quercetin inhibits the reaction [[Tetradecanoylphorbol Acetate co-treated with Calcimycin] results in increased expression of TNF mRNA] (PMID 17588137, 18958421)
- Quercetin inhibits the reaction [[Tetradecanoylphorbol Acetate co-treated with Calcimycin] results in increased secretion of TNF protein] (PMID 17588137, 18958421)
- Resveratrol inhibits the reaction [[Tetradecanoylphorbol Acetate co-treated with Calcimycin] results in increased expression of and results in increased secretion of TNF protein] (PMID 19416633)
- Resveratrol inhibits the reaction [[Tetradecanoylphorbol Acetate co-treated with Calcimycin] results in increased expression of TNF mRNA] (PMID 19416633)
- Rutin inhibits the reaction [[Tetradecanoylphorbol Acetate co-treated with Calcimycin] results in increased expression of TNF mRNA] (PMID 18958421)
- Rutin inhibits the reaction [[Tetradecanoylphorbol Acetate co-treated with Calcimycin] results in increased secretion of TNF protein] (PMID 18958421)
- SB 203580 inhibits the reaction [[Tetradecanoylphorbol Acetate co-treated with Calcimycin] results in increased expression of TNF mRNA] (PMID 23535185)
- Tacrolimus inhibits the reaction [[Tetradecanoylphorbol Acetate co-treated with Calcimycin] results in increased expression of TNF protein] (PMID 1371491)
- tetracycline CMT-3 inhibits the reaction [[Tetradecanoylphorbol Acetate co-treated with Calcimycin] results in increased expression of TNF mRNA] (PMID 16134060)
- tetracycline CMT-3 inhibits the reaction [[Tetradecanoylphorbol Acetate co-treated with Calcimycin] results in increased secretion of TNF protein] (PMID 16134060)
- [Tetradecanoylphorbol Acetate co-treated with Calcimycin] inhibits the reaction [semaglutide inhibits the reaction [Lipopolysaccharides results in increased secretion of TNF protein]] (PMID 36075570)
- [Tetradecanoylphorbol Acetate co-treated with Calcimycin] results in increased expression of and results in increased secretion of TNF protein (PMID 19416633, 30254419)
- [Tetradecanoylphorbol Acetate co-treated with Calcimycin] results in increased expression of TNF mRNA (PMID 16134060, 17588137, 18958421)
- [Tetradecanoylphorbol Acetate co-treated with Calcimycin] results in increased expression of TNF protein (PMID 1371491, 24131540)
- [Tetradecanoylphorbol Acetate co-treated with Calcimycin] results in increased secretion of and results in increased expression of TNF protein (PMID 19118619)
- [Tetradecanoylphorbol Acetate co-treated with Calcimycin] results in increased secretion of TNF protein (PMID 16134060, 17588137, 18958421)
- Cyclosporine inhibits the reaction [[Tetradecanoylphorbol Acetate co-treated with Calcimycin] results in increased expression of TNFSF10 protein] (PMID 21603612)
- [Tetradecanoylphorbol Acetate co-treated with Calcimycin] results in increased expression of TNFSF10 protein (PMID 21603612)
- [[Air Pollutants results in increased abundance of Particulate Matter] which co-treated with Calcimycin] affects the expression of TP53 mRNA (PMID 26419736)
- Dexamethasone inhibits the reaction [[Tetradecanoylphorbol Acetate co-treated with Calcimycin] results in increased expression of TSLP protein] (PMID 24131540)
- naringin inhibits the reaction [[Tetradecanoylphorbol Acetate co-treated with Calcimycin] results in increased expression of TSLP mRNA] (PMID 24131540)
- naringin inhibits the reaction [[Tetradecanoylphorbol Acetate co-treated with Calcimycin] results in increased expression of TSLP protein] (PMID 24131540)
- Plant Preparations inhibits the reaction [[Tetradecanoylphorbol Acetate co-treated with Calcimycin] results in increased expression of TSLP mRNA] (PMID 24131540)
- Plant Preparations inhibits the reaction [[Tetradecanoylphorbol Acetate co-treated with Calcimycin] results in increased expression of TSLP protein] (PMID 24131540)
- [Tetradecanoylphorbol Acetate co-treated with Calcimycin] results in increased expression of TSLP mRNA (PMID 24131540)
- [Tetradecanoylphorbol Acetate co-treated with Calcimycin] results in increased expression of TSLP protein (PMID 24131540)
- Quercetin inhibits the reaction [Calcimycin results in increased splicing of XBP1 mRNA] (PMID 19428936)

Effects on cell and tissue processes:
- galangin inhibits the reaction [[Tetradecanoylphorbol Acetate co-treated with Calcimycin] results in increased activation of cysteine-type endopeptidase activity], in Mast Cells, Cell Line (PMID 23535185)
- [Tetradecanoylphorbol Acetate co-treated with Calcimycin] results in increased activation of cysteine-type endopeptidase activity, in Mast Cells, Cell Line (PMID 23535185)
- Calcimycin results in increased apoptotic DNA fragmentation, in HL-60 Cells (PMID 8231252)
- Novobiocin inhibits the reaction [Calcimycin results in increased apoptotic DNA fragmentation], in HL-60 Cells (PMID 8231252)
- [Air Pollutants results in increased abundance of Particulate Matter] inhibits the reaction [Calcimycin results in increased apoptotic process], in Bronchi, Epithelial Cells, Cell Line (PMID 26419736)
- [Aluminum Chloride results in increased abundance of Aluminum] inhibits the reaction [Calcimycin results in increased apoptotic process], in Bronchi, Epithelial Cells, Cell Line (PMID 26419736)
- Benzo(a)pyrene inhibits the reaction [Calcimycin results in increased apoptotic process], in Bronchi, Epithelial Cells, Cell Line (PMID 26419736)
- Benzo(a)pyrene promotes the reaction [[ferrous sulfate analog results in increased abundance of Iron] inhibits the reaction [Calcimycin results in increased apoptotic process]], in Bronchi, Epithelial Cells, Cell Line (PMID 26419736)
- Calcimycin inhibits the reaction [bryostatin 1 promotes the reaction [Cytarabine results in increased apoptotic process]], in HL-60 Cells (PMID 8892972)
- Calcimycin results in increased apoptotic process, in Bronchi, Epithelial Cells, Cell Line (PMID 26419736)
- Deferiprone inhibits the reaction [Calcimycin results in increased apoptotic process], in Bronchi, Epithelial Cells, Cell Line (PMID 26419736)
- Deferiprone inhibits the reaction [[ferrous sulfate analog results in increased abundance of Iron] inhibits the reaction [Calcimycin results in increased apoptotic process]], in Bronchi, Epithelial Cells, Cell Line (PMID 26419736)
- Deferiprone inhibits the reaction [[Particulate Matter results in increased abundance of Iron] inhibits the reaction [Calcimycin results in increased apoptotic process]], in Bronchi, Epithelial Cells, Cell Line (PMID 26419736)
- [ferrous sulfate analog results in increased abundance of Iron] inhibits the reaction [Calcimycin results in increased apoptotic process], in Bronchi, Epithelial Cells, Cell Line (PMID 26419736)
